4-(3-(4-cyanophenoxy)propyl)-1H-imidazole
Rattus norvegicus, Comparative Toxicogenomics Database, MeSH C101618

Interactions in context:
- 4-(3-(4-cyanophenoxy)propyl)-1H-imidazole binds to and affects the activity of HRH3 protein (PMID 8809168)

Effects on cell and tissue processes:
- 4-(3-(4-cyanophenoxy)propyl)-1H-imidazole inhibits the reaction [Potassium results in increased histamine secretion, neurotransmission], in Cerebral Cortex, Synaptosomes (PMID 8809168)
